Nicotinic acid Drug Metabolism Pathway (SMP0145330, PW146998)

Organism: Homo sapiens
Category: Metabolic

Compounds and other labels in the diagram:
Nicotinic acid